miRNAs in the HSV-2 infection of macrophages
Combinatorial Effects of miRNAs in HSV-2 Infection of Macrophages: An In Silico and In Vitro Integration Approach. Anwesha Banerjee, et al. Vaccines (Basel). 2023 Sep;11(9):1488. PMC10537408, F8

miRNAs in the HSV-2 infection of macrophages. HSV-2 infection of the macrophages elevates the expressions of hsa-miR-374a, -miR-29b, -miR-195 and miR-181a, and encourages the suppression of their respective target expressions. With the suppression of the targets of miR-374a, miR-195 and miR-181a, i.e., IL10, AKT1 and PI3K, AKT1 is ultimately suppressed, and is therefore, unable to inhibit autophagy. Suppression of AKT1 should have activated Bax-induced Caspase 3 elevation to trigger apoptosis, however, the elevated levels of miR-29b inhibit Caspase 3 in HSV-2 infection. Similarly, HSV-2 represses the expression of miR-211, which targets SOS1 and CAV1. These two targets are not suppressed by miR-211 and are able to inhibit mTOR and AKT1, respectively, leading to induction of autophagy. Thus, autophagy may be induced in HSV-2 infection of the macrophages in many ways. Further, a combinatorial miRNA exposure before HSV-2 infection is able to decrease the viral replication in the THP-1 macrophages and therefore, restrict the release of new virus particles. The arrows represented in green and blue indicate the findings shown in this manuscript, where green arrows represent upregulation or activation and blue arrows represent suppression or inhibition. The arrows in red represent the pathways already reported before this manuscript. The dotted arrows are indicative of the events that would have occurred but were interrupted due to HSV-2 infection. All-in-all, the miRNAs recognized to be modulated by HSV-2 infection can be ectopically expressed and may work synergistically to reduce HSV-2 infection in the macrophages.

Text mining of the figure suggests these Homo sapiens genes: IL10, TYK2, JAK1, BAX, AKT1, CAV1, SOS1, GRB2, MTOR
